A drug

Properties
  Formula: (C10H12N2O)2. C4H4O4
  Exact mass: 468.2009
  Mol weight: 468.50

Efficacy
  Antidepressant

The drug described above: Cotinine fumarate (USAN)
KEGG drug D03596

Cross-references
  CAS: 5695-98-7
  PubChem: 47205867
  LigandBox: D03596
  NIKKAJI: J252.785E
